Relations of Homo sapiens ING4 in Comparative Toxicogenomics Database, through Pathway Commons
Gene-to-gene relations here were derived automatically, often by joining two papers through a shared chemical. They need not mean that one gene acts on the other.

ING4 changes the state of BID [PMID 21052098]; CASP3 [PMID 21052098]; PTK2 [PMID 21052098].
ING4 controls expression of BAK1 [PMID 21052098]; BAX [PMID 21052098]; BCL2 [PMID 21052098]; BCL2L1 [PMID 21052098]; FAS [PMID 21052098].
ING4 has its expression controlled by NOG [PMID 27188386]; TP73.
ING4 has its state changed by AQP7 [PMID 11972053, 32406909]; AQP9 [PMID 11972053, 19341753, 32406909]; AS3MT [PMID 28537708, 32406909]; CTSL [PMID 23968587, 32406909]; GSTO1 [PMID 16930657, 32406909]; PNP [PMID 12928150, 19248796, 32406909]; SLCO1B1 [PMID 16479312, 32406909].
ING4 is affected by 17beta-estradiol [PMID 23019147, 31614463]; CGP 52608 [PMID 28238834]; FR900359 [PMID 37730182]; Lactic Acid [PMID 30851411]; aflatoxin B1 [PMID 27153756]; arsenite(3-) [PMID 32406909]; atrazine [PMID 22378314]; benzo[a]pyrene [PMID 22228805, 22316170]; bis(2-ethylhexyl) phthalate [PMID 28412506]; bisphenol A [PMID 25047013, 25181051, 29275510, 33221593]; cannabidiol [PMID 27932991]; cisplatin [PMID 27392435, 27594783]; copper(II) oxide [PMID 22077320]; cyclosporin A [PMID 25562108]; dorsomorphin [PMID 27188386]; doxorubicin [PMID 29803840]; ethanol [PMID 28986285]; ethyl methanesulfonate [PMID 23649840]; leflunomide [PMID 28988120]; methyl methanesulfonate [PMID 23649840]; pinostrobin [PMID 37777166]; silicon dioxide [PMID 25895662]; sirolimus [PMID 21245298]; trichostatin A [PMID 26272509, 27188386]; valproic acid [PMID 17292431, 23179753, 24383497, 24935251, 25979313, 26272509 and 2 more].
ING4 is in a complex with G3BP1; RORA.